ZNF606 (Homo sapiens): relations recorded in Comparative Toxicogenomics Database
This database curates links between chemicals and genes. Its gene-to-gene pairs are inferred by rule, often only because both genes are linked to the same chemical, so the cited papers may not show a direct effect.

ZNF606 has its expression controlled by NOG [PMID 27188386].
ZNF606 is affected by 2,3,7,8-tetrachlorodibenzodioxine [PMID 22574217]; Arsenic [PMID 25304211]; Delta(9)-tetrahydrocannabinol [PMID 29691375]; all-trans-retinoic acid [PMID 15894607]; arsenite(3-) [PMID 23974009]; atrazine [PMID 22378314]; avobenzone [PMID 31016361]; benzo[a]pyrene [PMID 27901495]; cisplatin [PMID 27392435]; copper(II) sulfate [PMID 19549813]; cyclosporin A [PMID 25562108]; dorsomorphin [PMID 27188386]; doxorubicin [PMID 29803840]; geraniol [PMID 27683099]; iron dichloride [PMID 35984750]; methylmercury chloride [PMID 28001369]; nickel atom [PMID 24768652]; phenylmercury acetate [PMID 26272509, 27188386]; silicon dioxide [PMID 25895662]; temozolomide [PMID 31758290]; valproic acid [PMID 23179753, 25979313, 28001369, 29154799].